EC 5.4.2.13: phosphogalactosamine mutase (BRENDA)
BRENDA pathways: UDP-GlcNAc biosynthesis
KEGG pathways: Amino sugar and nucleotide sugar metabolism
MetaCyc pathways: CMP-legionaminate biosynthesis I; UDP-N-acetyl-D-galactosamine biosynthesis III; UDP-N-acetyl-D-glucosamine biosynthesis I; peptidoglycan recycling I

Dadashipour, M.; Iwamoto, M.; Hossain, M.; Akutsu, J.; Zhang, Z.; Kawarabayasi, Y. Identification of a direct biosynthetic pathway for UDP-N-acetylgalactosamine from glucosamine-6-phosphate in thermophilic crenarchaeon Sulfolobus tokodaii (2018), J. Bacteriol., 200, e00239-18 .
Organisms: Sulfurisphaera tokodaii, Sulfurisphaera tokodaii DSM 16993
Protein: STK_02420 (Q976E4) [Sulfurisphaera tokodaii, Sulfurisphaera tokodaii DSM 16993]
Natural substrates and products: D-galactosamine 6-phosphate -> alpha-D-galactosamine 1-phosphate [Sulfurisphaera tokodaii, Sulfurisphaera tokodaii DSM 16993]; D-glucosamine 6-phosphate -> alpha-D-glucosamine 1-phosphate [Sulfurisphaera tokodaii, Sulfurisphaera tokodaii DSM 16993]
Subunits: x * 50100, SDS-PAGE [Sulfurisphaera tokodaii]
Cloning: expression in Escherichia coli [Sulfurisphaera tokodaii]
Names used: ST0242 (locus name) [Sulfurisphaera tokodaii]